Metribolone
Rattus norvegicus, Comparative Toxicogenomics Database, MeSH D015741

Metribolone results in increased phosphorylation of protein:
- Creb1, Mapk1, Mapk3 (PMID 17272394)

Metribolone binds to protein:
- Ar (PMID 10910998)

Metribolone results in increased expression of mRNA:
- Ar (PMID 15519604)

Metribolone results in decreased expression of mRNA:
- Odc1 (PMID 15519604)

Interactions in context:
- 10,11-dihydro-5H-dibenzo(a,d)cycloheptene analog inhibits the reaction [Metribolone binds to AR protein] (PMID 3695475)
- 10,11-dihydro-5H-dibenzo(a,d)cycloheptene inhibits the reaction [Metribolone binds to AR protein] (PMID 3695475)
- 1-methylphenanthrene inhibits the reaction [Metribolone binds to AR protein] (PMID 3695475)
- 1-naphthaldehyde inhibits the reaction [Metribolone binds to AR protein] (PMID 3695475)
- 1-naphthol inhibits the reaction [Metribolone binds to AR protein] (PMID 3695475)
- 2,2',4,4',5-brominated diphenyl ether inhibits the reaction [Metribolone binds to AR protein] (PMID 16005038)
- 2,2',4,4'-tetrabromodiphenyl ether inhibits the reaction [Metribolone binds to AR protein] (PMID 16005038)
- 2-methylphenanthrene inhibits the reaction [Metribolone binds to AR protein] (PMID 3695475)
- 2-naphthol inhibits the reaction [Metribolone binds to AR protein] (PMID 3695475)
- 9-phenanthrol inhibits the reaction [Metribolone binds to AR protein] (PMID 3695475)
- Anthracenes analog inhibits the reaction [Metribolone binds to AR protein] (PMID 3695475)
- benzaldehyde inhibits the reaction [Metribolone binds to AR protein] (PMID 3695475)
- Biphenyl Compounds analog inhibits the reaction [Metribolone binds to AR protein] (PMID 3695475)
- decamethrin inhibits the reaction [Metribolone results in increased expression of AR mRNA] (PMID 15519604)
- Dihydrotestosterone inhibits the reaction [Metribolone binds to AR protein] (PMID 23146716)
- Flame Retardants inhibits the reaction [Metribolone binds to AR protein] (PMID 16005038)
- hexabromodiphenyl ether 154 inhibits the reaction [Metribolone binds to AR protein] (PMID 16005038)
- hydroxyflutamide inhibits the reaction [Metribolone binds to AR protein] (PMID 23146716, 26485406)
- Linuron inhibits the reaction [Metribolone binds to AR protein] (PMID 10910998)
- Methiocarb inhibits the reaction [Metribolone results in increased expression of AR mRNA] (PMID 15519604)
- naphthalene inhibits the reaction [Metribolone binds to AR protein] (PMID 3695475)
- Naphthols analog inhibits the reaction [Metribolone binds to AR protein] (PMID 3695475)
- pentabrominated diphenyl ether 100 inhibits the reaction [Metribolone binds to AR protein] (PMID 16005038)
- pentabromodiphenyl ether inhibits the reaction [Metribolone binds to AR protein] (PMID 16005038)
- phenanthrene analog inhibits the reaction [Metribolone binds to AR protein] (PMID 3695475)
- phenanthrene inhibits the reaction [Metribolone binds to AR protein] (PMID 3695475)
- Phenols analog inhibits the reaction [Metribolone binds to AR protein] (PMID 3695475)
- prochloraz inhibits the reaction [Metribolone binds to AR protein] (PMID 15673607)
- prochloraz inhibits the reaction [Metribolone results in increased expression of AR mRNA] (PMID 15519604)
- Tetrahydronaphthalenes inhibits the reaction [Metribolone binds to AR protein] (PMID 3695475)
- RTKI cpd inhibits the reaction [Metribolone results in increased phosphorylation of CREB1 protein] (PMID 17272394)
- Metribolone results in increased phosphorylation of and results in increased activity of EGFR protein (PMID 17272394)
- RTKI cpd inhibits the reaction [Metribolone results in increased phosphorylation of MAPK1 protein] (PMID 17272394)
- RTKI cpd inhibits the reaction [Metribolone results in increased phosphorylation of MAPK3 protein] (PMID 17272394)
- Metribolone results in increased phosphorylation of and results in increased activity of SRC protein (PMID 17272394)
